TauR - Ralstonia
Ralstonia, RegPrecise 3

Biological process: Taurine utilization
Effector: Taurine
Regulator family: GntR/MocR
Regulator type: Transcription factor
Genomes: Cupriavidus taiwanensis (10 genes); Ralstonia eutropha JMP134 (5 genes); Ralstonia eutropha H16 (8 genes)
Most common sites: CTGGCCGAAG-(13)-CTGGCGCAAG, CTGGCCCAAG-(13)-CTGGCGCTAC, GTGGCCGCAT-(13)-CTGGACCGGA, CTGGCCCCAC-(13)-CTGGTCCTAT, CTGGACCCAA-(13)-CTGGCACTAA, CTGGCCCAAG-(13)-CTGGTCCTAC

Regulated gene orthologs, most conserved first:
- tauX (Putative small subunit of taurine dehydrogenase): 3 of 3 genomes (RALTA_B1591, Reut_B3751, H16_B1892)
- tauY (Taurine dehydrogenase, large subunit): 3 of 3 genomes (RALTA_B1592, Reut_B3750, H16_B1893)
- tauA (Taurine-binding periplasmic protein TauA): 3 of 3 genomes (RALTA_B0795, Reut_A1472, H16_B0888)
- tauB (Taurine transport ATP-binding protein TauB): 3 of 3 genomes (RALTA_B0794, Reut_A1471, H16_B0889)
- tauC (Taurine transport system permease protein TauC): 3 of 3 genomes (RALTA_B0793, Reut_A1470, H16_B0890)
- tauC2 (Taurine transport system permease protein TauC): 2 of 3 genomes (RALTA_B1998, H16_B2225)
- tauB2 (Taurine transport ATP-binding protein TauB): 2 of 3 genomes (RALTA_B1999, H16_B2226)
- tauM (TRAP-type taurine transporter, small permease component): 1 of 3 genomes (RALTA_A1247)
- tauL (TRAP-type taurine transporter, large permease component): 1 of 3 genomes (RALTA_A1248)
- tauK (TRAP-type taurine transporter, periplasmatic component): 1 of 3 genomes (RALTA_A1249)
- tauD (Alpha-ketoglutarate-dependent taurine dioxygenase (EC 1.14.11.17)): 1 of 3 genomes (H16_B2227)
